Reaction catalysed:
- benzoyl-CoA + NADPH + O2 + H(+) = 2,3-epoxy-2,3-dihydrobenzoyl-CoA + NADP(+) + H2O
Rhea reactions: benzoyl-CoA + NADPH + O2 + H(+) = 2,3-epoxy-2,3-dihydrobenzoyl-CoA + NADP(+) + H2O (RHEA:48312)
Cofactors recorded on its proteins: FAD (1), [4Fe-4S] cluster (1), Fe cation (1)

Swiss-Prot proteins (2 in 1 organisms):
- Aromatoleum evansii (Azoarcus evansii): boxA (Q9AIX6), boxB (Q9AIX7)

This is EC 1.14.13.208, benzoyl-CoA 2,3-epoxidase.
Other names: benzoyl-CoA 2,3-dioxygenase; benzoyl-CoA dioxygenase/reductase
Class: Oxidoreductases (EC 1.-.-.-) > Acting on paired donors, with incorporation or reduction of molecular oxygen. The oxygen incorporated need not be derived from O2 (EC 1.14.-.-) > With NADH or NADPH as one donor, and incorporation of one atom of oxygen (EC 1.14.13.-)
Comments:
- The enzyme is involved in aerobic benzoate metabolism in Azoarcus evansii.
- BoxB functions as the oxygenase part of benzoyl-CoA oxygenase in conjunction with BoxA, the reductase component, which upon binding of benzoyl-CoA, transfers two electrons to the ring in the course of dioxygenation.
- Formerly EC 1.14.12.21 and EC 1.14.12.n1.
